# SHF
Organism: Homo sapiens
Identifier: Q7M4L6
Protein name: SH2 domain-containing adapter protein F

Regulation collected from pathway and interaction resources:
- FOXP3 (Forkhead box protein P3) regulates transcription of SHF [HTRIdb; PMID 20554955]